Fadd-Casp8-Flip(L)-Ripk1/3 complex, TNF induced
Organism: Mus musculus
Source: CORUM 5.0

Subunits:
- Casp8
- Cflar
- Fadd
- Ripk1
- Ripk3